catechol
Mus musculus, Comparative Toxicogenomics Database, MeSH C034221

Catechol results in increased expression of mRNA:
- Mir1193, Mir1298, Mir130a, Mir1933, Mir200c, Mir212, Mir23a, Mir24-1, Mir29a, Mir3058, Mir3079, Mir31, Mir331, Mir342, Mir3475, Mir410, Mir463, Mir483, Mir491, Mir494, Mir5621, Mir598, Mir6546, Mir6937, Mir6945, Mir702, Mir7083, Mir7647, Mir877, Mir99a (PMID 32105654)
- Mmp12 (PMID 10216232)
- Selp (PMID 34718823)

Catechol results in decreased expression of mRNA:
- Mir1247, Mir129-1, Mir132, Mir134, Mir144, MIR146A, Mir16-2, Mir1843a, Mir196a-1, Mir196b, Mir2137, Mir29c, Mir302a, Mir3060, Mir3061, Mir3091, Mir324, Mir471, Mir496a, Mir501, Mir5121, Mir539, Mir652, Mir669c, Mir669h, Mir676, Mir6944, MIR743A, Mir8106, Mir8114 (PMID 32105654)

Catechol results in increased expression of protein:
- Chek1, Fosl1, Vegfa (PMID 20025956)
- Selp (PMID 34718823)

Catechol results in decreased expression of protein:
- Myb (PMID 15935814)

Interactions in context:
- AHR gene mutant form inhibits the reaction [catechol results in decreased expression of MYB protein] (PMID 15935814)
- catechol inhibits the reaction [Amino Acids, Peptides, and Proteins results in increased expression of IFNG protein] (PMID 3137358)
- catechol inhibits the reaction [Lipopolysaccharides results in increased degradation of NFKBIA protein] (PMID 18499097)
- catechol inhibits the reaction [Lipopolysaccharides results in increased expression of NOS2 mRNA] (PMID 18499097)
- catechol inhibits the reaction [Lipopolysaccharides results in increased expression of NOS2 protein] (PMID 18499097)
- catechol inhibits the reaction [Lipopolysaccharides affects the localization of RELA protein] (PMID 18499097)
- catechol inhibits the reaction [Lipopolysaccharides results in increased expression of TNF mRNA] (PMID 18499097)
- catechol inhibits the reaction [Lipopolysaccharides results in increased expression of TNF protein] (PMID 18499097)

Effects on cell and tissue processes:
- catechol results in increased positive regulation of heterotypic cell-cell adhesion, in Neutrophils, Endothelial Cells (PMID 34718823)
- SELP protein promotes the reaction [catechol results in increased positive regulation of heterotypic cell-cell adhesion], in Neutrophils, Endothelial Cells (PMID 34718823)
